Pathway: (R)-pantothenate biosynthesis
Organism: Xanthomonas citri pv. citri (strain 306)

Class: Cofactor biosynthesis

Sub-pathway: (R)-pantoate from 3-methyl-2-oxobutanoate
Step 1 of 2: 3-methyl-2-oxobutanoate hydroxymethyltransferase, gene panB (XAC1785), UniProt Q8PLL1, EC 2.1.2.11
  (6R)-5,10-methylene-5,6,7,8-tetrahydrofolate + 3-methyl-2-oxobutanoate + H2O = 2-dehydropantoate + (6S)-5,6,7,8-tetrahydrofolate [RHEA:11824]
  Cofactors: Mg(2+)
  Location: Cytoplasm
  Evidence for the pathway: by sequence model

Sub-pathway: beta-alanine from L-aspartate
Step 1 of 1: Aspartate 1-decarboxylase, gene panD (XAC1787), UniProt Q8PLK9, EC 4.1.1.11
  L-aspartate + H(+) = beta-alanine + CO2 [RHEA:19497]
  Cofactors: pyruvate
  Location: Cytoplasm
  Function: Catalyzes the pyruvoyl-dependent decarboxylation of aspartate to produce beta-alanine.
  Evidence for the pathway: by sequence model

Sub-pathway: (R)-pantothenate from (R)-pantoate and beta-alanine
Step 1 of 1: Pantothenate synthetase, gene panC (XAC1786), UniProt Q8PLL0, EC 6.3.2.1
  (R)-pantoate + beta-alanine + ATP = (R)-pantothenate + AMP + diphosphate + H(+) [RHEA:10912]
  Location: Cytoplasm
  Function: Catalyzes the condensation of pantoate with beta-alanine in an ATP-dependent reaction via a pantoyl-adenylate intermediate.
  Evidence for the pathway: by sequence model
